FTHL17 (Homo sapiens): relations recorded in Comparative Toxicogenomics Database
Pathway Commons computed the links between genes from records about chemicals. Many just mean that two genes share a chemical or a treatment in the cited papers.

FTHL17 is affected by (+)-catechin [PMID 24763279]; Aflatoxin B2 alpha [PMID 30157460]; CGP 52608 [PMID 28238834]; Resveratrol [PMID 23557933]; aflatoxin B1 [PMID 30157460]; benzo[a]pyrene [PMID 27901495]; bis(2-ethylhexyl) phthalate [PMID 31163220]; copper(II) sulfate [PMID 19549813]; hydralazine [PMID 17183730]; sodium arsenite [PMID 29301061]; valproic acid [PMID 17183730, 29154799].
FTHL17 is in a complex with RORA.